MTHFD2 (Homo sapiens): relations recorded in HumanCyc
Pathway Commons derived these pairs by rule from the database's reactions. Any PMIDs belong to those reactions, and may not test the pair.

MTHFD2 catalyses a step that follows the step catalysed by DMGDH [PMID 6180732, 18804703]; MTHFD1 [PMID 1881876, 8218174, 12937168, 18804703]; MTHFD1L [PMID 8218174, 12937168, 16171773, 18804703]; SHMT1 [PMID 8505317, 18804703]; SHMT2 [PMID 8218174, 8505317, 8611185, 8999870, 9038835, 12937168 and 1 more].
MTHFD2 catalyses a step that precedes the step catalysed by MTHFD1 [PMID 1881876, 8218174, 12937168, 18804703].